Primary ovarian insufficiency
Homo sapiens pathway, WikiPathways WP5461
Classified as: regulatory pathway; primary ovarian insufficiency

List of genes involved in primary Ovarian Insufficiency.


Also drawn, without a connecting line: AARS2; BMPR1A; CPEB1; ERAL1; FSHR; KASH5; MGME1; NUP107; PRORP; SOX8; WRN; NUP43; PSMC3IP; SPATA33; WT1; BMPR1B; CYP17A1; ERCC6; GALT; KHDRBS1; MLH1; AIRE; PCCA; RAD51; SPIDR; XPNPEP2; ALOX12; BMPR2; CYP19A1; ESR1; GDF9; LAMC1; MND1; PCCB; RCBTB1; STAG3; XRCC2; AMH; BNC1; DAZL; ESR2; GNAS; LARS2; MRPS22; H1-8; PGRMC1; RECQL4; STAR; XRCC4; AMHR2; BRCA2; DCAF17; EXO1; LGR4; MSH4; PMM2 (LOC100130283); RFWD3; STRA8; ZAR1; ANTXR1; C14ORF39; DIAPH2; FANCA; HARS2; LHX8; MSH5; POF1B; SALL4; SWI5; ZP3; AR; DMC1; FANCC (LOC105376156); HAX1; LIG4; MST1R; C1orf146; POLG; SGO2; SYCE1; ATG7; EIF2B1; FANCI; HELQ; LMNA; NANOS3; CAV1; POLR2C; SHOC1; SYCP2L; ATG9A; HFM1; MCM8; NBN; CCDC150; EIF2B2; FANCL; POLR3H; SIL1; TGFBR3; ATM; EIF2B4; FANCM; HMMR; MCM9; NLRP11; CCDC185; PPM1B; SLX4; TP63; BLM; CENPE; EIF2B5; FIGLA; HROB; MCMDC2; NOBOX; PRDM1; SOHLH1; TWNK; BMP15; CLPP; EIF4ENIF1; FMR1; HSD17B1; MEIOB; NOTCH2; BMP6; COX10; ELAVL2; FOXL2; HSD17B4; MEIOSIN; NR5A1; PREPL; SOHLH2; WDR62

Gene products (137): ZP3, NUP43, PRDM1, SOHLH2, XPNPEP2, LHX8, MLH1, FANCA, MCMDC2, H1-8, BMP6, POF1B, LOC105376156, PPM1B, FANCI, HSD17B1, FMR1, STAR, HMMR, HROB, HELQ, SLX4, FANCL, ELAVL2, KASH5, XRCC4, LGR4, ANTXR1, CCDC185, SHOC1, AR, CENPE, MST1R, SGO2, EIF2B1, MGME1, CCDC150, ALOX12, C1orf146, NLRP11, STRA8, SPATA33, COX10, ZAR1, SWI5, RFWD3, DAZL, MEIOSIN, PRORP, PREPL, LIG4, CYP17A1, CYP19A1, BMP15, MCM9, ESR2, RCBTB1, CAV1, AIRE, PSMC3IP, SPIDR, SOHLH1, EIF4ENIF1, PCCB, BMPR1A, SOX8, PGRMC1, FIGLA, DIAPH2, DMC1, SIL1, FSHR, MSH5, BLM, MSH4, LAMC1, NBN, BMPR1B, NOBOX, LMNA, ATG9A, GNAS, AMH, KHDRBS1, WRN, ESR1, GALT, HARS2, MND1, EIF2B2, AMHR2, TGFBR3, GDF9, NANOS3, AARS2, ERAL1, BMPR2, ATG7, MCM8, NR5A1, HSD17B4, RAD51, EXO1, FANCM, ERCC6, POLR3H, HAX1, RECQL4, CLPP, WT1, TP63, LOC100130283, LARS2, MEIOB, WDR62, TWNK, BRCA2, FOXL2, BNC1, C14orf39, EIF2B5, SYCE1, SALL4, XRCC2, ATM, PCCA, NUP107, CPEB1, MRPS22, NOTCH2, DCAF17, HFM1, POLG, SYCP2L, STAG3, POLR2C, EIF2B4

Literature for components:
- ZP3: PMID 36732629
- NUP43: PMID 36732629
- PRDM1: PMID 36732629
- SOHLH2: PMID 24524832
- XPNPEP2: PMID 36099812
- LHX8: PMID 34095689
- MLH1: PMID 32772095
- FANCA: PMID 34794894
- MCMDC2: PMID 36732629
- H1-8: PMID 36732629
- BMP6: PMID 36732629
- POF1B: PMID 34794894
- FANCC (LOC105376156): PMID 34794894
- PPM1B: PMID 36732629
- FANCI: PMID 38483614
- HSD17B1: PMID 36732629
- FMR1: PMID 34794894
- STAR: PMID 34794894
- HMMR: PMID 36732629
- HELQ: PMID 36099812
- SLX4: PMID 36732629
- ELAVL2: PMID 36099812
- KASH5: PMID 36732629
- XRCC4: PMID 34794894
- LGR4: PMID 36732629
- ANTXR1: PMID 34794894
- CCDC185: PMID 36099812
- SHOC1: PMID 36732629
- CENPE: PMID 36099812
- MST1R: PMID 36732629
- SGO2: PMID 27629923
- EIF2B1: PMID 34794894
- MGME1: PMID 34794894
- CCDC150: PMID 36099812
- ALOX12: PMID 36732629
- C1orf146: PMID 37270785
- NLRP11: PMID 36099812
- STRA8: PMID 36732629
- SPATA33: PMID 36099812
- COX10: PMID 36099812
- ZAR1: PMID 36732629
- SWI5: PMID 36099812
- RFWD3: PMID 36732629
- DAZL: PMID 33095795
- MEIOSIN: PMID 36732629
- PRORP: PMID 31393557
- PREPL: PMID 34794894
- LIG4: PMID 29706485
- CYP17A1: PMID 34794894
- CYP19A1: PMID 34794894
- BMP15: PMID 34794894
- MCM9: PMID 34794894
- ESR2: PMID 36099812
- RCBTB1: PMID 34794894
- CAV1: PMID 36099812
- AIRE: PMID 34794894
- PSMC3IP: PMID 34794894
- SPIDR: PMID 34794894
- SOHLH1: PMID 34794894
- EIF4ENIF1: PMID 36099812
- PCCB: PMID 36099812
- BMPR1A: PMID 34794894
- SOX8: PMID 36099812
- PGRMC1: PMID 34794894
- FIGLA: PMID 34794894
- DIAPH2: PMID 34794894
- DMC1: PMID 34794894
- SIL1: PMID 36099812
- FSHR: PMID 34794894
- MSH5: PMID 34794894
- BLM: PMID 34794894
- MSH4: PMID 34794894
- LAMC1: PMID 22321639
- NBN: PMID 34794894
- BMPR1B: PMID 34794894
- NOBOX: PMID 34794894
- LMNA: PMID 34794894
- ATG9A: PMID 34794894
- GNAS: PMID 34794894
- AMH: PMID 36099812
- KHDRBS1: PMID 34794894
- WRN: PMID 34794894
- ESR1: PMID 34794894
- GALT: PMID 34794894
- HARS2: PMID 34794894
- MND1: PMID 36099812
- EIF2B2: PMID 36099812
- AMHR2: PMID 34794894
- TGFBR3: PMID 21756058
- GDF9: PMID 34794894
- NANOS3: PMID 34794894
- AARS2: PMID 34794894
- ERAL1: PMID 34794894
- BMPR2: PMID 34794894
- ATG7: PMID 34794894
- MCM8: PMID 34794894
- NR5A1: PMID 34794894
- HSD17B4: PMID 34794894
- RAD51: PMID 32772095
- EXO1: PMID 32772095
- FANCM: PMID 34794894
- ERCC6: PMID 34794894
- POLR3H: PMID 34794894
- HAX1: PMID 36099812
- RECQL4: PMID 34794894
- CLPP: PMID 34794894
- WT1: PMID 36099812
- TP63: PMID 34794894
- PMM2 (LOC100130283): PMID 34794894
- LARS2: PMID 34794894
- MEIOB: PMID 34794894
- WDR62: PMID 34794894
- TWNK: PMID 34794894
- BRCA2: PMID 34794894
- FOXL2: PMID 34794894
- BNC1: PMID 34794894
- C14ORF39: PMID 34794894
- EIF2B5: PMID 36099812
- SYCE1: PMID 34794894
- SALL4: PMID 36099812
- XRCC2: PMID 34794894
- ATM: PMID 34794894
- PCCA: PMID 36099812
- NUP107: PMID 34794894
- CPEB1: PMID 34794894
- MRPS22: PMID 34794894
- NOTCH2: PMID 34794894
- DCAF17: PMID 34794894
- HFM1: PMID 34794894
- POLG: PMID 34794894
- SYCP2L: PMID 36099812
- STAG3: PMID 34794894
- POLR2C: PMID 36099812
- EIF2B4: PMID 36099812
References:
- Luo W et al. (2020) Variants in Homologous Recombination Genes EXO1 and RAD51 Related with Premature Ovarian Insufficiency. doi: 10.1210/clinem/dgaa505. PMID 32772095
- Ke H et al. (2023) Landscape of pathogenic mutations in premature ovarian insufficiency doi: 10.1038/s41591-022-02194-3. PMID 36732629
- Qin CR et al. (2012) Haplotype and mutation analysis of the TGFBR3 gene in Chinese women with idiopathic premature ovarian failure doi: 10.3109/09513590.2011.583954. PMID 21756058
- Wang B et al. (2010) Analysis of FOXO3 mutation in 114 Chinese women with premature ovarian failure doi: 10.1016/j.rbmo.2010.01.008. PMID 20219431
- Czyzyk A et al. (2017) Brain-derived neurotrophic factor (BDNF) plasma concentration in patients diagnosed with premature ovarian insufficiency (POI) doi: 10.1080/09513590.2017.1290073. PMID 28277119
- Rehnitz J et al. (2022) Activation of AKT/mammalian target of rapamycin signaling in the peripheral blood of women with premature ovarian insufficiency and its correlation with FMR1 expression doi: 10.1186/s12958-022-00919-0. PMID 35248053
- Rzepka-Górska I et al. (2006) Premature menopause in patients with BRCA1 gene mutation doi: 10.1007/s10549-006-9220-1. PMID 16773440
- Laissue P et al. (2009) Functional evidence implicating FOXL2 in non-syndromic premature ovarian failure and in the regulation of the transcription factor OSR2 doi: 10.1136/jmg.2008.065086. PMID 19429596
- Qin CR et al. (2011) FOXE1 polyalanine tract length screening by MLPA in idiopathic premature ovarian failure doi: 10.1186/1477-7827-9-158. PMID 22177572
- Mansouri MR et al. (2008) Alterations in the expression, structure and function of progesterone receptor membrane component-1 (PGRMC1) in premature ovarian failure doi: 10.1093/hmg/ddn274. PMID 18782852
- Qin Y et al. (2014) Novel variants in the SOHLH2 gene are implicated in human premature ovarian failure doi: 10.1016/j.fertnstert.2014.01.001. PMID 24524832
- Heddar A et al. (2022) Genetic landscape of a large cohort of Primary Ovarian Insufficiency: New genes and pathways and implications for personalized medicine doi: 10.1016/j.ebiom.2022.104246. PMID 36099812
- Kang H et al. (2009) Acyl-CoA synthetase long-chain family member 6 is associated with premature ovarian failure doi: 10.1016/j.fertnstert.2008.03.035. PMID 18555221
- Bouazzi L et al. (2019) The transcriptional regulator CBX2 and ovarian function: A whole genome and whole transcriptome approach doi: 10.1038/s41598-019-53370-4. PMID 31745224
- Liu H et al. (2020) Whole-exome sequencing in patients with premature ovarian insufficiency: early detection and early intervention doi: 10.1186/s13048-020-00716-6. PMID 32962729
- Zhou Y et al. (2018) Wdr62 is involved in female meiotic initiation via activating JNK signaling and associated with POI in humans doi: 10.1371/journal.pgen.1007463. PMID 30102701
- Zhang C et al. (2019) MicroRNA-181a promotes follicular granulosa cell apoptosis via sphingosine-1-phosphate receptor 1 expression downregulation†doi: 10.1093/biolre/ioz135. PMID 31359035
- Dang Y et al. (2018) MicroRNA-379-5p is associate with biochemical premature ovarian insufficiency through PARP1 and XRCC6 doi: 10.1038/s41419-017-0163-8. PMID 29367615
- Guo Z et al. (2019) Role of mTOR Signaling in Female Reproduction doi: 10.3389/fendo.2019.00692. PMID 31649622
- Espeche LD et al. (2017) Distribution of FMR1 and FMR2 Repeats in Argentinean Patients with Primary Ovarian Insufficiency doi: 10.3390/genes8080194. PMID 28812997
- Thanatsis N et al. (2019) Reduced Foxo3a, FoxL2, and p27 mRNA expression in human ovarian tissue in premature ovarian insufficiency doi: 10.1007/s42000-019-00134-4. PMID 31637660
- Sun S et al. (2018) Analysis on the level of IL-6, IL-21, AMH in patients with auto-immunity premature ovarian failure and study of correlation doi: 10.3892/etm.2018.6592. PMID 30233686
- Thanatsis N et al. (2019) Reduced Foxo3a, FoxL2, and p27 mRNA expression in human ovarian tissue in premature ovarian insufficiency doi: 10.1007/s42000-019-00134-4. PMID 31912384
- Xu B et al. (2022) Pathogenic variants in TSC2 might cause premature ovarian insufficiency through activated mTOR induced hyperactivation of primordial follicles doi: 10.1016/j.fertnstert.2022.08.853. PMID 3622997
- Yang Y et al. (2020) FANCL gene mutations in premature ovarian insufficiency doi: 10.1002/humu.23997. PMID 32048394
- Qi Y et al. (2023) Pathogenic bi-allelic variants of meiotic ZMM complex gene SPO16 in premature ovarian insufficiency doi: 10.1111/cge.14380. PMID 37270785
- Bachelot A et al. (2010) Sequence variation analysis of the prolactin receptor C-terminal region in women with premature ovarian failure doi: 10.1016/j.fertnstert.2010.06.040. PMID 20655519
- Arif S et al. (1999) Human leukocyte antigen-DQB1* genotypes encoding aspartate at position 57 are associated with 3beta-hydroxysteroid dehydrogenase autoimmunity in premature ovarian failure doi: 10.1210/jcem.84.3.5556. PMID 10084595
- França MM et al. (2020) Screening of targeted panel genes in Brazilian patients with primary ovarian insufficiency doi: 10.1371/journal.pone.0240795. PMID 33095795
- Dov Tiosano et al. (2019) Mitochondrial Dysfunction in Primary Ovarian Insufficiency https://doi.org/10.1210/en.2019-00441. PMID 31393557
- Ma X et al. (2014) Association study of TGFBR2 and miR-518 gene polymorphisms with age at natural menopause, premature ovarian failure, and early menopause among Chinese Han women doi: 10.1097/MD.0000000000000093. PMID 25365407
- Li B et al. (2019) GAS5/miR-21 Axis as a Potential Target to Rescue ZCL-082-Induced Autophagy of Female Germline Stem Cells In Vitro doi: 10.1016/j.omtn.2019.06.012. PMID 31319247
- Pan H et al. (2016) The miR-449b polymorphism, rs10061133 A>G, is associated with premature ovarian insufficiency. Menopause doi: 10.1097/GME.0000000000000659. PMID 27552335
- Watkins WJ et al. (2006) Mutational screening of FOXO3A and FOXO1A in women with premature ovarian failure doi: 10.1016/j.fertnstert.2006.03.054. PMID 16979636
- Bouilly J et al. (2015) New NOBOX mutations identified in a large cohort of women with primary ovarian insufficiency decrease KIT-L expression doi: 10.1210/jc.2014-2761. PMID 25514101
- Huhtaniemi I et al. (2018) Advances in the Molecular Pathophysiology, Genetics, and Treatment of Primary Ovarian Insufficiency DOI: 10.1016/j.tem.2018.03.010. PMID 29706485
- Pyun JA et al. (2014) Epistasis between polymorphisms in TSHB and ADAMTS16 is associated with premature ovarian failure doi: 10.1097/GME.0000000000000172. PMID 24366283
- Wang B et al. (2011) Haplotype analysis of chemokine CXCL12 polymorphisms and susceptibility to premature ovarian failure in Chinese women doi: 10.1093/humrep/der001. PMID 21296802
- Pyun JA et al. (2012) LAMC1 gene is associated with premature ovarian failure doi: 10.1016/j.maturitas.2012.01.011. PMID 22321639
- Lili Cao # et al. (2024) Novel compound heterozygous variants in FANCI cause premature ovarian insufficiency DOI: 10.1007/s00439-024-02650-9. PMID 38483614
- Nelson LM et al. (1991) Increased peripheral T lymphocyte activation in patients with karyotypically normal spontaneous premature ovarian failure doi: 10.1016/s0015-0282(16)54356-8. PMID 2037104
- Dang Y et al. (2015) MicroRNA-22-3p is down-regulated in the plasma of Han Chinese patients with premature ovarian failure doi: 10.1016/j.fertnstert.2014.12.106. PMID NA
- Pyun JA et al. (2015) Epistasis between polymorphisms in ACVR2B and ADAMTS19 is associated with premature ovarian failure doi: 10.1097/GME.0000000000000285. PMID 25051287
- Bai X et al. (2022) Signaling pathway intervention in premature ovarian failure doi: 10.3389/fmed.2022.999440. PMID 36507521
- Rossi E et al. (2008) A 12Mb deletion at 7q33-q35 associated with autism spectrum disorders and primary amenorrhea doi: 10.1016/j.ejmg.2008.06.010. PMID 18675947
- Eskenazi S et al. (2021) Next Generation Sequencing Should Be Proposed to Every Woman With "Idiopathic" Primary Ovarian Insufficiency doi: 10.1210/jendso/bvab032. PMID: 34095689. PMID 34095689
- Massad-Costa AM et al. (2007) Gene analysis in patients with premature ovarian failure or gonadal dysgenesis: a preliminary study. Maturitas doi: 10.1016/j.maturitas.2007.04.005. PMID 17566674
- Karlberg S et al. (2018) Premature ovarian insufficiency and early depletion of the ovarian reserve in the monogenic Mulibrey nanism disorder doi: 10.1093/humrep/dey103. PMID 29860321
- Faridi R et al. (2017) Mutations of SGO2 and CLDN14 collectively cause coincidental Perrault syndrome doi: 10.1111/cge.12867. PMID 27629923
- França MM et al. (2022) Genetics of ovarian insufficiency and defects of folliculogenesis doi: 10.1016/j.beem.2021.101594. PMID 34794894
- Caburet S et al. (2019) A truncating MEIOB mutation responsible for familial primary ovarian insufficiency abolishes its interaction with its partner SPATA22 and their recruitment to DNA double-strand breaks doi: 10.1016/j.ebiom.2019.03.075. PMID 31000419
- Shao T et al. (2019) Variation analysis of theTMEM150B gene in Chinese women with premature ovarian insufficiency doi: 10.1016/j.rbmo.2018.12.009. PMID 30704953